Pathway: L-lysine biosynthesis via DAP pathway
Organism: Methanobrevibacter smithii (strain ATCC 35061 / DSM 861 / OCM 144 / PS)

Class: Amino-acid biosynthesis

Sub-pathway: (S)-tetrahydrodipicolinate from L-aspartate
Step 3 of 4: 4-hydroxy-tetrahydrodipicolinate synthase, gene dapA (Msm_0831), UniProt A5ULF8, EC 4.3.3.7
  L-aspartate 4-semialdehyde + pyruvate = (2S,4S)-4-hydroxy-2,3,4,5-tetrahydrodipicolinate + H2O + H(+) [RHEA:34171]
  Location: Cytoplasm
  Evidence for the pathway: by sequence model
Step 4 of 4: 4-hydroxy-tetrahydrodipicolinate reductase, gene dapB (Msm_0830), UniProt A5ULF7, EC 1.17.1.8
  (S)-2,3,4,5-tetrahydrodipicolinate + NAD(+) + H2O = (2S,4S)-4-hydroxy-2,3,4,5-tetrahydrodipicolinate + NADH + H(+) [RHEA:35323]
  (S)-2,3,4,5-tetrahydrodipicolinate + NADP(+) + H2O = (2S,4S)-4-hydroxy-2,3,4,5-tetrahydrodipicolinate + NADPH + H(+) [RHEA:35331]
  Location: Cytoplasm
  Function: Catalyzes the conversion of 4-hydroxy-tetrahydrodipicolinate (HTPA) to tetrahydrodipicolinate.
  Evidence for the pathway: by sequence model

Sub-pathway: LL-2,6-diaminopimelate from (S)-tetrahydrodipicolinate (aminotransferase route)
Step 1 of 1: LL-diaminopimelate aminotransferase, gene dapL (Msm_1455), UniProt A5UN82, EC 2.6.1.83
  (2S,6S)-2,6-diaminopimelate + 2-oxoglutarate = (S)-2,3,4,5-tetrahydrodipicolinate + L-glutamate + H2O + H(+) [RHEA:23988]
  Cofactors: pyridoxal 5'-phosphate
  Function: Involved in the synthesis of meso-diaminopimelate (m-DAP or DL-DAP), required for both lysine and peptidoglycan biosynthesis. Catalyzes the direct conversion of tetrahydrodipicolinate to LL-diaminopimelate.
  Evidence for the pathway: by sequence model
